MNXR163700: tetradecanoyl-[acyl-carrier protein]:octadecanoyl-KDO2-lipid-IVA O-tetradecanoyltransferase

Reaction: myristoyl-[acyl-carrier protein] (MNXM728548) + Stearoyl-KDO2-lipid IVA (MNXM814720) = Acyl-carrier protein (MNXM740694) + H. pylori KDO2-lipid A (MNXM814712)
Not balanced or not checked.
Compounds:
- myristoyl-[acyl-carrier protein] (MNXM728548; chebi:50651), C14H27OS*, charge 0, SMILES [*]SC(=O)CCCCCCCCCCCCC
- Stearoyl-KDO2-lipid IVA (MNXM814720; keggC:C21999), C114H212N2O38P2, charge 0, SMILES CCCCCCCCCCCCCCCCCC(=O)O[C@H](CCCCCCCCCCCCCCC)CC(=O)N[C@H]1[C@H](OC[C@H]2O[C@H](OP(=O)(O)O)[C@H](NC(=O)C[C@H](O)CCCCCCCCCCCCCCC)[C@@H](OC(=O)C[C@H](O)CCCCCCCCCCCCC)[C@@H]2O)O[C@H](CO[C@]2(C(=O)O)C[C@@H](O[C@]3(C(=O)O)C[C@@H](O)[C@@H](O)[C@@H]([C@H](O)CO)O3)[C@@H](O)[C@@H]([C@H](O)CO)O2)[C@@H](OP(=O)(O)O)[C@@H]1OC(=O)C[C@H](O)CCCCCCCCCCCCC
- Acyl-carrier protein (MNXM740694; keggC:C00229), H4S*, charge 0, SMILES [H]S[*]([H])([H])[H]
- H. pylori KDO2-lipid A (MNXM814712; keggC:C21988), C128H238N2O39P2, charge 0, SMILES CCCCCCCCCCCCCCCCCC(=O)O[C@H](CCCCCCCCCCCCCCC)CC(=O)N[C@H]1[C@H](OC[C@H]2O[C@H](OP(=O)(O)O)[C@H](NC(=O)C[C@H](O)CCCCCCCCCCCCCCC)[C@@H](OC(=O)C[C@H](O)CCCCCCCCCCCCC)[C@@H]2O)O[C@H](CO[C@]2(C(=O)O)C[C@@H](O[C@]3(C(=O)O)C[C@@H](O)[C@@H](O)[C@@H]([C@H](O)CO)O3)[C@@H](O)[C@@H]([C@H](O)CO)O2)[C@@H](OP(=O)(O)O)[C@@H]1OC(=O)C[C@@H](CCCCCCCCCCCCC)OC(=O)CCCCCCCCCCCCC
EC numbers: 2.3.1.-

The same reaction in each source database:
- KEGG R12194 (tetradecanoyl-[acyl-carrier protein]:octadecanoyl-KDO2-lipid-IVA O-tetradecanoyltransferase): Tetradecanoyl-[acp] + Stearoyl-KDO2-lipid IVA <=> H. pylori KDO2-lipid A + Acyl-carrier protein
